Target: POLD4
Organism: Homo sapiens
Identifier: Q9HCU8
Protein name: DNA polymerase delta subunit 4

Regulation collected from pathway and interaction resources:
1. POLD1 (DNA polymerase delta catalytic subunit) activates POLD4 [HINT, IntAct, SPIKE, Wang; PMID 12403614, 16510448, 26496610, 31449058, 32111820, 33961781, 17145710]
2. PCNA (DNA sliding clamp PCNA) activates POLD4 [HINT, HPRD, Lit-BM-17, SPIKE, Wang; PMID 16510448, 24022480, 30655288, 9038370]
3. RFC1+RFC2+RFC3+RFC4+RFC5 complex activates POLD4 [SPIKE; PMID 20713449]
4. WRN (Bifunctional 3'-5' exonuclease/ATP-dependent helicase WRN) activates POLD4 [SPIKE; PMID 10781066]
5. Signalling regulators without a cited paper, each activates POLD4: CDK4, FEN1, LIG1, STK17A [Wang]
6. hsa-miR-1293 targets the mRNA of POLD4 [miRTarBase; PMID 32320642]
7. Small molecules without a cited paper, each acts on POLD4: 119182, 60750, 6253, 657237 [CancerDrugsDB]

Intercellular roles and location: intracellular